Organism: Bradyrhizobium sp. (strain ORS 278)

Member: Elongation factor P, gene efp (BRADO3586), UniProt A4YTY9
  Location: Cytoplasm
  Function: Involved in peptide bond synthesis. Stimulates efficient translation and peptide-bond synthesis on native or reconstituted 70S ribosomes in vitro. Probably functions indirectly by altering the affinity of the ribosome for aminoacyl-tRNA, thus increasing their reactivity as acceptors for peptidyl transferase.
  Evidence for the pathway: by sequence model

Pathway: polypeptide chain elongation (protein biosynthesis) in Bradyrhizobium sp. (strain ORS 278).
